CMP-N-trimethyl-2-aminoethylphosphonate:1,2-diacylglycerol (N-trimethyl-2-aminoethylphosphonyl)transferase
KEGG reaction R04922

Equation:
CMP-N-trimethyl-2-aminoethylphosphonate + 1,2-Diacyl-sn-glycerol <=> CMP + Diacylglyceryl-N-trimethyl-2-aminoethylphosphonate

Compounds:
- CMP (C00055, C9H14N3O8P)
- 1,2-Diacyl-sn-glycerol (C00641, C5H6O5R2)
- CMP-N-trimethyl-2-aminoethylphosphonate (C05674, C14H27N4O10P2)
- Diacylglyceryl-N-trimethyl-2-aminoethylphosphonate (C05676, C10H19NO7PR2)

Substrate-product pairs:
- CMP / CMP-N-trimethyl-2-aminoethylphosphonate (RC00002)
- 1,2-Diacyl-sn-glycerol / Diacylglyceryl-N-trimethyl-2-aminoethylphosphonate (RC00017)
- CMP-N-trimethyl-2-aminoethylphosphonate / Diacylglyceryl-N-trimethyl-2-aminoethylphosphonate (RC02894)

Pathways:
- Phosphonate and phosphinate metabolism (map00440)
- Metabolic pathways (map01100)

Enzymes:
- diacylglycerol cholinephosphotransferase (EC 2.7.8.2)

Orthologs:
- diacylglycerol cholinephosphotransferase (CHPT1, CPT1, K00994): human CHPT1; budding yeast CPT1
- choline/ethanolamine phosphotransferase (CEPT1, K13644): human CEPT1
